NADH:ubiquinone oxidoreductase SDAP subunit (UniProt A4UCS3, HMDBP10714)

Organism: Homo sapiens
General function: Involved in acyl carrier activity
Domains: PP-binding (PF00550)

Associated metabolites:
Pantetheine 4'-phosphate

Gene Ontology:
Function: binding; cofactor binding; carboxylic acid binding; amino acid binding; phosphopantetheine binding; transporter activity; substrate-specific transporter activity; acyl carrier activity